Organisms with evidence: Bos taurus, Capra hircus, Mesocricetus auratus, Mus musculus, Rattus norvegicus, Sus scrofa
Source: MetaCyc

Reactions in order:
1. UDP-α-D-glucuronate + H2O => D-glucopyranuronate + H+ + UDP (EC 3.2.1.-)
   enzyme: UDP glucuronidase, gene not recorded (protein UDP-glucuronidase)
2. D-glucopyranuronate <=> aldehydo-D-glucuronate (spontaneous)
3. aldehydo-D-glucuronate + NADPH + H+ => L-gulonate + NADP+ (EC 1.1.1.19)
   enzyme: D-glucuronate reductase [Mus musculus], encoded by Akr1a4 (Q9JII6); activated by 2-deoxy-D-glucose (allosteric); located in cytosol
   follows step 1
4. L-gulonate + H+ <=> L-gulono-1,4-lactone + H2O (EC 3.1.1.17)
   enzyme: gluconolactonase [Mus musculus], encoded by Rgn (Q64374)
   enzyme: gluconolactonase [Rattus norvegicus], encoded by Rgn (Q03336); cofactors: Zn2+, Mn2+
5. oxygen + L-gulono-1,4-lactone => L-xylo-hex-3-ulono-1,4-lactone + hydrogen peroxide (EC 1.1.3.8)
   enzyme: gulonolactone (L-) oxidase [Mus musculus], encoded by Gulo (P58710)
   enzyme: L-gulono-γ-lactone oxidase [Rattus norvegicus], encoded by Gulo (P10867); cofactors: FAD; activated by 2-mercaptoethanol, L-dithiothreitol; inhibited by Hg2+, p-chloromercuribenzoate; located in endoplasmic reticulum membrane
6. L-xylo-hex-3-ulono-1,4-lactone => H+ + L-ascorbate (spontaneous)

Genes (3): Akr1a4, Rgn, Gulo

The pathway described above is: L-ascorbate biosynthesis IV (animals, D-glucuronate pathway)

Identifier: PWY3DJ-35471
Synonyms: vitamin C biosynthesis; L-ascorbic acid biosynthesis IV
Pathway class: Ascorbate Biosynthesis
Expected taxonomic range: Vertebrata
Key reactions: gluconolactonase; D-glucuronate reductase; L-gulonolactone oxidase
References: PMID 16516325, 17222174, 9405334, 8175804

Summary:
Vitamin C ( L-ascorbate), a reducing agent and antioxidant, is a cofactor in reactions catalyzed by copper-dependent monooxygenases and iron-dependent dioxygenases. It is synthesized, in vertebrates having this capacity, from D-glucuronate. This compound is formed through direct hydrolysis of UDP-α-D-glucuronate by enzyme(s) bound to the endoplasmic reticulum membrane. They share many properties with, and are most likely identical to, UDP-glucuronosyltransferases [PMID 17222174].

L-ascorbate can be biosynthesized by plants (see L-ascorbate biosynthesis I (L-galactose pathway)), some bacteria (see L-ascorbate biosynthesis III) and many vertebrates. It is used in the pharmaceutical industry for the production of vitamin supplements, cosmetics and therapeutic preparations. It is also used in the food, beverage and animal feed industries.

L-ascorbate is an essential vitamin in the diet of humans, non-human primates and certain other vertebrates that cannot biosynthesize it (some fish and birds, bats and guinea pigs). These species rely on mechanisms for efficient uptake and recycling of this vitamin (see pathway ascorbate recycling (cytosolic)). It is taken up in the intestine, transported in plasma and delivered to tissues. Its recycling in erythrocytes has been described (reviewed in [PMID 9405334]). It has roles in collagen biosynthesis, as an antioxidant, as a cofactor in reactions catalyzed by some metal-dependent mono- and dioxygenases, and may be involved in cell signaling reactions and transcription factor activation. A deficiency of vitamin C leads to the disorder scurvy (reviewed in [PMID 16516325, 17222174]). Yeasts are known to biosynthesize D-erythroascorbate, a 5-carbon analog of ascorbate. It functions as an antioxidant, but it lacks antiscorbutic activity (prevention of scurvy) (reviewed in [PMID 16516325]).

The mammalian liver pathway for L-ascorbate biosynthesis is shown here. D-glucuronate is formed from hydrolysis of UDP-α-D-glucuronate by a membrane-bound enzyme(s) of the endoplasmic reticulum, probably UDP-glucuronidase(s) (reviewed in [PMID 17222174]. The ultimate precursor of UDP-α-D-glucuronate is D-glucose (see pathway UDP-D-xylose biosynthesis). D-glucuronate is reduced to L-gulonate by a NADP+-dependent aldehyde reductase. A broad specificity lactonase then forms L-gulono-1,4-lactone. The L-gulono-1,4-lactone is oxidized to L-ascorbate by L-gulonolactone oxidase via an intermediate lactone which spontaneously isomerizes to L-ascorbate. The production of hydrogen peroxide by this endoplasmic reticulum enzyme is unusual and transfer of electrons to another acceptor might occur in intact cells, as has been shown for plant homologues of this enzyme. L-Gulonolactone oxidase is deficient in humans and other animals unable to biosynthesize L-ascorbate due to mutations in the gene encoding it [PMID 8175804]. Reviewed in [PMID 17222174, 9405334]).
